MNXR133444: 6-phosphofructokinase

Reaction: GDP (MNXM1103285) + beta-D-fructose 1,6-bisphosphate (MNXM1364229) + H(+) (MNXM1) = GTP (MNXM1103553) + keto-D-fructose 6-phosphate (MNXM89629)
Mass and charge balanced.
EC numbers: 2.7.1.11 (6-phosphofructokinase)

The same reaction in each source database:
- SABIO-RK 7749: GTP + D-Fructose 6-phosphate = GDP + D-Fructose 1,6-bisphosphate
